microRNA: hsa-miR-4259
Species: Homo sapiens
Database: miRTarBase
Content: experimentally tested microRNA to target interactions; genes are those of the organism named

Weak evidence from HITS-CLIP, PMID 19536157 (1):
HSD11B1L

Weak evidence from HITS-CLIP, PMID 23313552 (6):
- B4GALT7 (beta-1,4-galactosyltransferase 7)
- DNAL1 (dynein axonemal light chain 1)
- FOLR1 (folate receptor alpha)
- STK38 (serine/threonine kinase 38)
- TMED2 (transmembrane p24 trafficking protein 2)
- WFDC6 (WAP four-disulfide core domain 6)

Weak evidence from HITS-CLIP, PMID 23824327 (4):
PHAX, DSN1, SSR3, NDRG1

Weak evidence from HITS-CLIP, PMID 27418678 (2):
- LDB1 (LIM domain binding 1)
- CLSPN (claspin)

Weak evidence from PAR-CLIP, PMID 20371350 (2):
GTF3C4, LIMA1

Weak evidence from PAR-CLIP, PMID 21572407 (3):
DR1, TSPYL1, VAT1

Weak evidence from PAR-CLIP, PMID 22012620 (2):
- AP4S1 (adaptor related protein complex 4 subunit sigma 1)
- TNRC6A (trinucleotide repeat containing adaptor 6A)

Weak evidence from PAR-CLIP, PMID 23446348 (6):
- FAM168A (family with sequence similarity 168 member A)
- GPX1 (glutathione peroxidase 1)
- H3-3B (H3.3 histone B)
- HNRNPUL1 (heterogeneous nuclear ribonucleoprotein U like 1)
- RTL8A (retrotransposon Gag like 8A)
- UBBP4 (ubiquitin B pseudogene 4)

Weak evidence from PAR-CLIP, PMID 23592263 (14):
- MEN1 (menin 1)
- SPRY4 (sprouty RTK signaling antagonist 4)
- MSC (musculin)
- UBB (ubiquitin B)
- POU2F1 (POU class 2 homeobox 1)
- SLC36A1 (solute carrier family 36 member 1)
- UBALD1 (UBA like domain containing 1)
- MRRF (mitochondrial ribosome recycling factor)
- RCE1 (Ras converting CAAX endopeptidase 1)
- KCTD10 (potassium channel tetramerization domain containing 10)
- CBX4 (chromobox 4)
- MAX (MYC associated transcriptional regulator X)
- CTNND1 (catenin delta 1)
- SIX5 (SIX homeobox 5)

Weak evidence from PAR-CLIP, PMID 24398324 (2):
SLC10A7, SRCAP

Weak evidence from PAR-CLIP, PMID 26701625 (9):
SF1, MEF2D, COL18A1, CLU, SIRPA, SECISBP2L, PKMYT1, SETD7, FKBP8

Weak evidence from PAR-CLIP, PMID 27292025 (1):
FIBCD1
